A human signalling or metabolic network element (an asterisk marks a variant)

## Definition
SseK1 -| (RIPK1+TRADD+TRAF2/5)

## Steps
(1) SseK1 (sseK1) inhibits (RIPK1+TRADD+TRAF2/5) (RIPK1+TRADD+(TRAF2, TRAF5)).

## Perturbants
- K23944 (SseK1)  sseK1; type III secretion system effector arginine glycosyltransferase

## Genes
- RIPK1; receptor interacting serine/threonine kinase 1 (GeneID 8737)
- TRADD; TNFRSF1A associated via death domain (GeneID 8717)
- TRAF2; TNF receptor associated factor 2 (GeneID 7186)
- TRAF5; TNF receptor associated factor 5 (GeneID 7188)

Name of this network: Salmonella SseK1 to TNF-NFKB signaling pathway
KEGG network element N01113, Homo sapiens
Type: Pathogen

## Network maps
- TNF signaling (nt06516)
- Salmonella (nt06181)

## Pathways
- Salmonella infection (hsa05132)

## Diseases
- Salmonellosis (H00113)

## References
- El Qaidi S et al. NleB/SseK effectors from Citrobacter rodentium, Escherichia coli, and Salmonella enterica display distinct differences in host substrate specificity. J Biol Chem 292:11423-11430 (2017) doi:10.1074/jbc.M117.790675
- Newson JPM et al. Salmonella Effectors SseK1 and SseK3 Target Death Domain Proteins in the TNF and TRAIL Signaling Pathways. Mol Cell Proteomics 18:1138-1156 (2019) doi:10.1074/mcp.RA118.001093
